One subsystem of OptFlux repository model iAK692, a genome-scale metabolic model of an organism that the file does not name: 14 reactions and 8 genes.

reaction | equation | compartment | EC | gene rule | PMID
SP0551 | Delta3-isopentenyl-PP + dimethylallyl-PP -> geranylgeranyl-diphosphate + diphosphate | cytosol | 2.5.1.29 | SPLC1_S600230 | -
SP0552 | 2 geranylgeranyl-diphosphate -> prephytoene-diphosphate + diphosphate | cytosol | 2.5.1.32 | SPLC1_S531130 | -
SP0553 | prephytoene-diphosphate -> phytoene + diphosphate | cytosol | 2.5.1.32 | SPLC1_S531130 | -
SP0554 | phytoene + O2 + NADH -> phytofluene + 2 H2O + NAD+ | cytosol | 1.14.99.- | SPLC1_S300540 or SPLC1_S203780 | -
SP0555 | phytofluene + O2 + NADH -> zeta-carotene + 2 H2O + NAD+ | cytosol | 1.14.99.- | SPLC1_S300540 or SPLC1_S203780 | -
SP0556 | zeta-carotene + O2 + NADH -> neurosporene + 2 H2O + NAD+ | cytosol | 1.14.99.30 | SPLC1_S370330 | -
SP0557 | O2 + NADH + neurosporene -> 2 H2O + NAD+ + trans-lycopene | cytosol | 1.14.99.30 | SPLC1_S370330 | -
SP0558 | trans-lycopene -> gamma-carotene | cytosol | 1.14.-.- | SPLC1_S207880 | -
SP0559 | gamma-carotene -> beta-carotene | cytosol | 1.14.-.- | SPLC1_S207880 | -
SP0560 | beta-carotene + O2 + NADH -> beta-cryptoxanthin + H2O + NAD+ | cytosol | 1.14.13.- | SPLC1_S030600 or SPLC1_S103180 | -
SP0561 | beta-cryptoxanthin + O2 + NADH -> zeaxanthin + H2O + NAD+ | cytosol | 1.14.13.- | SPLC1_S030600 or SPLC1_S103180 | -
SP0562 | trans-lycopene -> delta-carotene | cytosol | 1.14.-.- | SPLC1_S207880 | -
SP0563 | delta-carotene -> alpha-carotene | cytosol | 1.14.-.- | SPLC1_S207880 | -
SP0564 | alpha-carotene + O2 + NADPH + H+ -> zeinoxanthin + H2O + NADP+ | cytosol | 1.14.13.- | SPLC1_S030600 or SPLC1_S103180 | -

Genes: SPLC1_S600230, SPLC1_S531130, SPLC1_S300540, SPLC1_S203780, SPLC1_S370330, SPLC1_S207880, SPLC1_S030600, SPLC1_S103180

Subsystem: Carotenoid biosynthesis